EC 3.6.4.B7: RadA recombinase (BRENDA) (part 2 of 4)
Reaction: ATP + H2O = ADP + phosphate

Protein in Pyrococcus furiosus: radA (O74036) [Komori 2000a, Komori 2000b, Han 2014]; studied in [Komori 2001]
Natural substrates and products in Pyrococcus furiosus: ATP + H2O -> ADP + phosphate (DNA-dependent ATPase, D-loop formation, and strand exchange activities. The enzyme is involved in homologous recombination) [Komori 2000a]; ATP + H2O -> ADP + phosphate [Han 2014]; The RecA/RadA-facilitated strand exchange reaction occurs in two steps: (a) the recombinases bind to ssDNA, forming a nucleoprotein complex, and (b) the nucleoprotein complex invades a homologous dsDNA, such that the invading RadA-ssDNA base pairs with the complimentary strand of the dsDNA whereas the other stranded of the DNA becomes ssDNA, forming a so-called D-loop structure. The D-loop structure is a very important intermediate in DNA repair or DNA replication processes. Formation of RadA-ssDNA filaments and stabilization, rotation mechanism of the enzyme nanobiomotor, overview [Han 2014]
Substrates and products in Pyrococcus furiosus: ATP + H2O -> ADP + phosphate (DNA-dependent ATPase, D-loop formation, and strand exchange activities) [Komori 2000a]; ATP + H2O -> ADP + phosphate (the central core domain of RadA is essential for the strand exchange activity and that the N-terminal domain contributes to the enhancement of the reaction efficiency) [Komori 2000b]
Metals and ions in Pyrococcus furiosus: Mg2+ (required) [Han 2014]
Activators (+) in Pyrococcus furiosus: ssDNA (ATPase activity of RadA is drastically stimulated by ssDNA and to a lesser extent by dsDNA. The activity increases linearly with ssDNA concentration until a saturation plateau, at which the apparent binding stoichiometry is 3 nucleotides for 1 RadA) [Komori 2000a]; replication protein A (stimulates the RadA promoted strand-exchange reaction in vitro) [Komori 2001]
kcat in Pyrococcus furiosus: 0.0017 s-1 for ATP (pH 7.5, 70°C) [Komori 2000a, Komori 2000b]; 0.017 s-1 for ATP (pH 7.5, 70°C, addition of dsDNA) [Komori 2000a, Komori 2000b]; 0.0345 s-1 for ATP (pH 7.5, 70°C, addition of ssDNA) [Komori 2000a, Komori 2000b]
Function in Pyrococcus furiosus: physiological function (the enzyme is involved in homologous recombination) [Komori 2000a]; evolution (the enzyme belongs to the RecA/RadA family of recombinase proteins, including RecA proteins of bacteria, RadAs in archaea, Rad51 and DMC1 proteins in Eukaryotes. Archaea and eukaryotes encode RadA/Rad51 paralogues, such as Rad55/57 in yeast, Rad51B/C/D, Xrcc2 and Xrcc3 in mammals, and RadB, RadC in Archaea, which facilitate homologous recombination by interacting with RadA/Rad51 recombinases. Archaeal RadA and eukaryotic Rad51 proteins show high amino acid sequence identities to each other (over 40%) but they are more distantly related to bacterial RecA proteins, exhibiting about 20% sequence identity. Archaeal and eukaryotic recombinases are also more closely related to each other at protein domain structure. RadA paralogues represent another major group of AAA + ATPases involved in DNA damage repair in Archaea) [Han 2014]; metabolism (nanobiomotors perform various important functions in the cell, and they also emerge as potential vehicle for drug delivery. The proteins employ conserved ATPase domains to convert chemical energy to mechanical work and motion. Some are active during DNA damage repair. All nanobiomotors contain an ATPase domain that adopts RecA fold structure, characteristic for RecA/RadA family proteins, structural analyses of archaeal nucleic acid biomotors and the molecular mechanisms of how ATP binding and hydrolysis promote the conformation change that drives mechanical motion) [Han 2014]; the ring and right-handed filament structures of RadAs, domain structure and organization, overview. In the absence of ATP, the Walker motifs adopt a conformation to hold the ATP-binding site open and do not interact with the adjacent ATPase domain [Han 2014]; physiological function (homologous recombination protein RadA/Rad51 recombinase binds to 3'-pertruding ends of dsDNA mediating the strand invasion reaction in homologous recombination. The recombinases are essential mediators of homologous recombination, an activity that is required for repairing dsDNA breaks and re-starting of stalled DNA replication forks. The RecA/RadA-facilitated strand exchange reaction occurs in two steps: (a) the recombinases bind to ssDNA, forming a nucleoprotein complex, and (b) the nucleoprotein complex invades a homologous dsDNA, such that the invading RadA-ssDNA base pairs with the complimentary strand of the dsDNA whereas the other stranded of the DNA becomes ssDNA, forming a so-called D-loop structure. The D-loop structure is a very important intermediate in DNA repair or DNA replication processes. Rotation mechanism of the enzyme nanobiomotor. RadA provides a prototype nanobiomotor for studying conversion of chemical energy to mechanical movement. In the clockwise rotation model, ATP binding and hydrolysis at the core domain result in repositioning of NTD and core domain and rotation between two adjacent subunits. Unlike most nanobiomotors that translocate along DNA, RadA polymers do not move along ssDNA or dsDNA but rotate around the axis like F1 ATPase) [Han 2014]
Expression in Pyrococcus furiosus: expression of radA might be constitutive [Komori 2000a]
Subunits in Pyrococcus furiosus: x * 38400, SDS-PAGE, calculated from sequence [Komori 2000a]; oligomer (stable selfassociation of the RadA proteins) [Komori 2000b]; enzyme domain organization, structure comparisons, overview [Han 2014]
Molecular weight in Pyrococcus furiosus: 38400 Da (x * 38400, SDS-PAGE, calculated from sequence) [Komori 2000a]
pH optimum in Pyrococcus furiosus: 7.5 (assay at) [Komori 2000a]
Temperature optimum in Pyrococcus furiosus: 70 °C (assay at) [Komori 2000a, Komori 2000b]
Crystal structure in Pyrococcus furiosus: crystal structure analysis, PDB ID 1PZN [Han 2014]
Cloning in Pyrococcus furiosus: expression in Escherichia coli [Komori 2000b]
Application in Pyrococcus furiosus: pharmacology (application potential of archaeal nanobiomotors in drug delivery) [Han 2014]
Names used in Pyrococcus furiosus: RadA [Komori 2000a, Komori 2000b, Han 2014]; Rad51 [Han 2014]

Protein in Pyrococcus horikoshii: radA (O58001) [Liu 2019, Marsh 2016]
Natural substrates and products in Pyrococcus horikoshii: ATP + H2O -> ADP + phosphate [Marsh 2016]; GTP + H2O -> GDP + phosphate [Marsh 2016]
Substrates and products in Pyrococcus horikoshii: to generate C-terminal hydrazides in proteins, an efficient intein-based preparation method is developed by using thiols and hydrazine to accelerate the formation of the transient thioester intermediate and subsequent hydrazinolysis. This approach not only increases the yield, but also improves biocompatibility. The scope of the method is expanded by employing Pyrococcus horikoshii RadA split intein, which can accommodate a broad range of extein residues before the site of cleavage. The use of split RadA minimizes premature intein N cleavage in vivo and offers control over the initiation of the intein N cleavage reaction. The versatile preparation method can expand the utilization of protein C-terminal hydrazides in protein preparation and modification. Method evaluation, overview. RadA, which had appreciable splicing efficiency with non-native extein residues. RadA intein is more tolerant to the nature of the residue at the -1 position, its rate of cleavage is slower than that of the VMA and GyrA inteins. Hence, its splicing typically requires conditions such as high temperature or partial denaturation. Generalizability of the method [Liu 2019]; monomeric RadA-ct is able to bind ATP, ADP, AMPPNP, GTP and GDP in an Mg2+-dependent manner. AMP is not able to bind to the protein indicating that both the beta- and gamma-phosphates are essential for this interaction. ADP and GDP bind to RadA with approximately twice the affinity of their triphosphate equivalents, possibly due to the different conformation of the side chain of Phe140 between the di- and triphosphorylated nucleotide complexes, with the additional negative charge of the gamma-phosphate repelling the aromatic ring. AMPPNP binds to mutant RadA-ct, but with reduced affinity in comparison with ATP. This is likely to be caused by the inability of the nitrogen between the band gamma-phosphates to form a hydrogen bond with the backbone amide of Gly141 as observed in the complex with ATP. Comparisons of nucleotide-bound enzyme and enzyme mutant structure, overview. The guanine-containing nucleotides bind to the monomeric form of RadA and RAD51 with a somewhat higher affinity than the adenine-containing equivalents. Selectivity for ATP over GTP appears to be mediated by the binding of the second protomer, which forms specific interactions with ATP but not with GTP [Marsh 2016]
Metals and ions in Pyrococcus horikoshii: Mg2+ (required. A magnesium ion is observed in all nucleotide-bound structures. It is positioned in the same location in ATP and AMPPNP structures, co-ordinated by the beta- and gamma-phosphate groups and the hydroxyl group of Thr145. In the ADP structure, the Mg2+ ion is shifted slightly towards the beta-phosphate group, it is also co-ordinated by the beta-phosphate and the hydroxyl group of Thr145, in addition to four water molecules. The residue Glu174 likely activates a water molecule for hydrolysis of ATP. Glu174 forms an indirect interaction with the Mg2+ ion via a bridging water molecule. As magnesium is not present in the crystallisation conditions of RadA, the phosphate-bound form also lacks magnesium, but this appears to have little impact on the binding of the phosphate) [Marsh 2016]
Function in Pyrococcus horikoshii: comparisons of nucleotide-bound enzyme and enzyme mutant structure, overview. Nucleotide binding might have an allosteric and/or co-operative effect on the binding to FxxA sequences and plays an additional role in regulating the oligomeric structures of the recombinase [Marsh 2016]
Post-translational modification in Pyrococcus horikoshii: proteolytic modification (the protein undergoes a protein self splicing that involves a post-translational excision of the intervening region (intein) followed by peptide ligation) [Liu 2019]
Variants in Pyrococcus horikoshii: construction of enzyme mutants MBP-RadAC46, MBP-Arg-RadA, MBP-Glu-RadA, MBP-Asn-RadA, MBP-Pro-RadA, MBP-Asp-RadA, MBP-Ser-RadA, MBP-Cys-RadA, MBP-Gly-RadA, MBP-Arg-RadADELTAC46, MBP-Glu-RadADELTAC46, MBP-Asn-RadADELTAC46, MBP-Pro-RadADELTAC46, MBP-Asp-RadADELTAC46, MBP-Ser-RadADELTAC46, MBP-Cys-RadADELTAC46, and MBP-Gly-RadADELTAC46 [Liu 2019]; I169M/Y201A/V202Y/E219S/D220A/K221M (site-directed mutagenesis, construction of mutant, termed HumRadA2, that resembles human RAD51. The mutant shows reduced thermal stability compared to wild-type, while the crystal structure of this mutant shows no structural changes in the ATP-binding site with respect to the wild-type. Fluorescence-based thermal shift and isothermal titration calorimetric analyses of nucleotide binding to recombinant mutant monomeric HumRadA2, overview) [Marsh 2016]; isolation of the C-terminal ATPase domain by removing the N-terminal domain and the linker that contains the FxxA oligomerisation sequence. To facilitate crystallisation, the unstructured L2 DNA-binding loop is also removed, creating a construct denoted as RadA-ct, analysis of structures of RadA-ct bound to ATP, ADP, AMPPNP and GTP, cyrstal structure of phosphate-bound RadA-ct, overview [Marsh 2016]
Subunits in Pyrococcus horikoshii: the C-terminal ATPase domain RadA is monomeric, analysis of binding of ATP and other nucleotides to nonoligomeric RadA [Marsh 2016]
pH optimum in Pyrococcus horikoshii: 7.5 (assay at) [Liu 2019]
Temperature optimum in Pyrococcus horikoshii: 37 °C (assay at) [Liu 2019]
Thermal stability in Pyrococcus horikoshii: 81 °C (recombinant mutant HumRadA2 (I169M/Y201A/V202Y/E219S/D220A/K221M)) [Marsh 2016]; 95 °C (full-lengt and truncated RadA-ct prove to be extremely thermostable and fail to denature at a temperature of 95°C) [Marsh 2016]
Crystal structure in Pyrococcus horikoshii: purified recombinant truncated monomeric mutant RadA-ct bound to ATP, ADP, AMPPNP and GTP, hanging drop vapour diffusion method, mixing protein in 25% v/v glycerol, 15% PEG 1000, and 10 mM MgCl2 with 15% PEG 1000 in 60 mM Na2HPO4 as precipitant, 20°C, crystals are soaked with different nucleotide solutions containing 10 mM nucleotides, X-ray diffraction structure determination and analysis at 1.47-1.88 A resolution. As magnesium is not present in the crystallisation conditions of RadA, the phosphate-bound form also lacks magnesium, but this appears to have little impact on the binding of the phosphate [Marsh 2016]
Cloning in Pyrococcus horikoshii: recombinant expression of codon-optimized MBP-tagged and Strep-II-tagged wild-type and mutant RadAs proteins in Escherichia coli strain BL21(DE3) [Liu 2019]; recombinant expression of the RadAC-terminal domain RadA-ct in Escherichia coli as soluble protein [Marsh 2016]
Purification in Pyrococcus horikoshii: recombinant MBP-tagged RadA from Escherichia coli strain BL21(DE3) by amylose affinity chromatography, removal of the MBP-tag, all constructs contain a tobacco etch virus (TEV) protease cleavage site (ENLYFQS) following the MBP [Liu 2019]; soluble recombinant RadAC-terminal domain RadA-ct from Escherichia coli to homogeneity [Marsh 2016]
Application in Pyrococcus horikoshii: synthesis (efficient generation of hydrazides in proteins by RadA split intein) [Liu 2019]
Names used in Pyrococcus horikoshii: DNA repair and recombination protein (UniProt) [Liu 2019]; RadA [Liu 2019, Marsh 2016]

Protein in Archaeoglobus fulgidus: radA (O29269) [McIlwraith 2001]; studied in [Han 2014]
Natural substrates and products in Archaeoglobus fulgidus: ATP + H2O -> AMP + diphosphate (the enzyme catalyses efficient D-loop formation and strand exchange at temperatures of 60-70°C, capable of promoting strand transfer through at least 1200 bp of duplex DNA) [McIlwraith 2001]; ATP + H2O -> ADP + phosphate [Han 2014]; The RecA/RadA-facilitated strand exchange reaction occurs in two steps: (a) the recombinases bind to ssDNA, forming a nucleoprotein complex, and (b) the nucleoprotein complex invades a homologous dsDNA, such that the invading RadA-ssDNA base pairs with the complimentary strand of the dsDNA whereas the other stranded of the DNA becomes ssDNA, forming a so-called D-loop structure. The D-loop structure is a very important intermediate in DNA repair or DNA replication processes. Formation of RadA-ssDNA filaments and stabilization, rotation mechanism of the enzyme nanobiomotor, overview [Han 2014]
Substrates and products in Archaeoglobus fulgidus: ATP + H2O -> AMP + diphosphate (ATPase activity is most efficient in presence of ssDNA, it is considerably reduced in presence of dsDNA and virtually no ATP is hydrolysed in absence of DNA. The enzyme catalyses efficient D-loop formation and strand exchange at temperatures of 60-70°C, capable of promoting strand transfer through at least 1200 bp of duplex DNA) [McIlwraith 2001]
Metals and ions in Archaeoglobus fulgidus: Mg2+ (ATP hydrolysis is not detected in presence of Mg2+) [McIlwraith 2001]; Mg2+ (required) [Han 2014]
Function in Archaeoglobus fulgidus: evolution (the enzyme belongs to the RecA/RadA family of recombinase proteins of the AAA + ATPases, including RecA proteins of bacteria, RadAs in archaea, Rad51 and DMC1 proteins in Eukaryotes. Archaea and eukaryotes encode RadA/Rad51 paralogues, such as Rad55/57 in yeast, Rad51B/C/D, Xrcc2 and Xrcc3 in mammals, and RadB, RadC in Archaea, which facilitate homologous recombination by interacting with RadA/Rad51 recombinases. Archaeal RadA and eukaryotic Rad51 proteins show high amino acid sequence identities to each other (over 40%) but they are more distantly related to bacterial RecA proteins, exhibiting about 20% sequence identity. Archaeal and eukaryotic recombinases are also more closely related to each other at protein domain structure. RadA paralogues represent another major group of AAA + ATPases involved in DNA damage repair in Archaea) [Han 2014]; metabolism (nanobiomotors perform various important functions in the cell, and they also emerge as potential vehicle for drug delivery. The proteins employ conserved ATPase domains to convert chemical energy to mechanical work and motion. Some are active during DNA damage repair. All nanobiomotors contain an ATPase domain that adopts RecA fold structure, characteristic for RecA/RadA family proteins, structural analyses of archaeal nucleic acid biomotors and the molecular mechanisms of how ATP binding and hydrolysis promote the conformation change that drives mechanical motion) [Han 2014]; the ring and right-handed filament structures of RadAs, domain structure and organization, overview. In the absence of ATP, the Walker motifs adopt a conformation to hold the ATP-binding site open and do not interact with the adjacent ATPase domain [Han 2014]; physiological function (homologous recombination protein RadA/Rad51 recombinase binds to 3'-pertruding ends of dsDNA mediating the strand invasion reaction in homologous recombination. The recombinases are essentialmediators of homologous recombination, an activity that is required for repairing dsDNA breaks and re-starting of stalled DNA replication forks. The RecA/RadA-facilitated strand exchange reaction occurs in two steps: (a) the recombinases bind to ssDNA, forming a nucleoprotein complex, and (b) the nucleoprotein complex invades a homologous dsDNA, such that the invading RadA-ssDNA base pairs with the complimentary strand of the dsDNA whereas the other stranded of the DNA becomes ssDNA, forming a so-called D-loop structure. The D-loop structure is a very important intermediate in DNA repair or DNA replication processes. Rotation mechanism of the enzyme nanobiomotor. RadA provides a prototype nanobiomotor for studying conversion of chemical energy to mechanical movement. In the clockwise rotation model, ATP binding and hydrolysis at the core domain result in repositioning of NTD and core domain and rotation between two adjacent subunits. Unlike most nanobiomotors that translocate along DNA, RadA polymers do not move along ssDNA or dsDNA but rotate around the axis like F1 ATPase) [Han 2014]
Subunits in Archaeoglobus fulgidus: oligomer (the enzyme forms rings and nucleoprotein filaments. In the presence of ssDNA and ATP-gamma-S helical nucleoprotein filament structures are observed. RadA forms filaments on ssDNA. No protein-DNA complexes are formed on dsDNA. Such preference for binding ssDNA may allow targeting of RadA protein to the ssDNA. In absence of DNA, RadA shows a tendency to form ring-like structures in vivo. Ring structures may be the inactive storage form of the recombinase that are transported to the sites of DNA repair and then converted into functional helical nucleoprotein filaments when loaded onto ssDNA) [McIlwraith 2001]; enzyme domain organization, overview [Han 2014]
pH optimum in Archaeoglobus fulgidus: 7.5 (assay at) [McIlwraith 2001]
Temperature optimum in Archaeoglobus fulgidus: 60-70 °C [McIlwraith 2001]
Temperature range in Archaeoglobus fulgidus: 50-80 °C (50°C: about 40% of maximal activity, 80°C: about 60% of maximal activity) [McIlwraith 2001]
Crystal structure in Archaeoglobus fulgidus: crystal structure analysis, PDB ID 1T4G [Han 2014]
Application in Archaeoglobus fulgidus: pharmacology (application potential of archaeal nanobiomotors in drug delivery) [Han 2014]
Names used in Archaeoglobus fulgidus: RadA [Han 2014]; RadC1 [Han 2014]; RadC2 [Han 2014]

Protein in Escherichia coli: radA (P24554) [Cooper 2016]
Natural substrates and products in Escherichia coli: ATP + H2O -> ADP + phosphate [Cooper 2016]
Substrates and products in Escherichia coli: an NADH-coupled assay is used to measure the ATPase activity of RadA, in the presence or absence of various DNA cofactors, circular ssDNA (jX174 virion) and dsDNA (jX174 RF DNA). DNA substrate specificity of RadA binding, overview. The wild-type RadA protein preferentially binds single-strand DNA in the presence of ADP. Binding preference for by poly(dT) by RadA and also by RecA. RadA is observed to bind poly(dT)30 when flanked on both 5' and 3' ends by 30 nucleotides of natural DNA sequence. Catalysis of RecA-mediated strand-exchange reactions between 5386 nucleotide circular jX174 ssDNA and linear duplex DNA in the presence of ATP and an ATP-regeneration system, ATP hydrolysis in reactions including RecA, SSB and RadA [Cooper 2016]
Metals and ions in Escherichia coli: Mg2+ (required) [Cooper 2016]
Activators (+) in Escherichia coli: ADP (activates binding of ssDNA) [Cooper 2016]; no DNA binding is detected in the absence of nucleotide (ADP), but also no DNA binding is detected with ATP or dATP or in the presence of poorly-hydrolyzable ATP analogues, ATPgammaS or AMP-PNP [Cooper 2016]; RecA (RecA is required for RadA-stimulation of strand exchange. RecA can also catalyze strand-exchange between two duplex molecules, provided that strand exchange is initiated at a short ssDNA gap in the substrate. These reactions produce full 4-strand Holliday junction intermediates) [Cooper 2016]; single-stranded DNA (ssDNA, like RecA, RadA's ATPase activity is strongly stimulated by ssDNA) [Cooper 2016]
Inhibitors (-) in Escherichia coli: binding of poly(dT)30 is inhibited if poly(dA)30 is allowed to anneal to the substrate, showing that RadA binds more poorly to duplex DNA [Cooper 2016]
Function in Escherichia coli: malfunction (loss of radA, by itself, reduces recovery of genetic rearrangements at tandem-repeated sequences, which are promoted by defects in the replication fork helicase, DnaB. In addition, loss of RadA reduces homologous recombination when in combination with loss of RuvAB or RecG as measured by conjugation with Hfr donors (RuvAB and RecG are DNA motor proteins that branch-migrate recombination intermediates such as Holliday junctions during the late stages of homologous recombination). Mutations in the Walker A, KNRFG and zinc finger motifs abolish RadA's branch migration activity in RecA-coupled reactions and lead to the accumulation of strand exchange intermediate species) [Cooper 2016]; RadA is a 460 amino acid protein that has three well-conserved domains also found in other proteins, as well as a 5-amino acid motif highly conserved among radA orthologs. The N-terminal 30 amino acids form a putative zinc-finger domain with a C4 motif, CXXC-Xn-CXXC [Cooper 2016]; physiological function (RadA can bind to single-stranded DNA and stimulate branch migration to increase the rate of homologous recombination. RadA allows branch migration to occur even when RecA is missing, but RadA is unable to begin strand exchange if RecA is not present. The process of branch migration stabilizes the DNA molecules during homologous recombination and may also allow the repaired DNA strand to engage the machinery that copies DNA. In vitro RecA mediates strand exchange, a key step of recombination. RadA has an effect on the structure of RecA. The wild-type RadA protein preferentially binds single-strand DNA in the presence of ADP, exhibits ATPase activity stimulated by DNA, and increases the rate of RecA-mediated recombination in vitro by stimulation of branch migration. Branch migration can be mediated by RadA even in the absence of RecA and is highly directional in nature, with preferential extension of the heteroduplex in the 5' to 3' direction, relative to the initiating single-strand, this is codirectional with that of RecA-mediated strand exchange. DNA branch migration and exchange mechanism, overview) [Cooper 2016]
Variants in Escherichia coli: C28Y (RadA mutant C28Y retains the ATPase activity but is defective in DNA binding) [Cooper 2016]; K108R (the mutation at the Walker A sequence results in a dominant-negative RadA allele in Escherichia coli, it shows highly reduced DNA binding compared to wild-type) [Cooper 2016]; K258A (the mutation in the KNRFG motif negates RadA function and is partially dominant in vivo, it shows highly reduced DNA binding compared to wild-type) [Cooper 2016]; mutation of serine 372 of RadA, comparable in alignments to the active site serine of Lon, does not affect RadA genetic function and this serine is not conserved among RadAs [Cooper 2016]; S372A (the RadA mutant retains ATPase and DNA-binding activities similar to wild-type) [Cooper 2016]
Subunits in Escherichia coli: RadA is a 460 amino acid protein that has three well-conserved domains also found in other proteins, as well as a 5-amino acid motif highly conserved among radA orthologs. The N-terminal 30 amino acids form a putative zinc-finger domain with a C4 motif, CXXC-Xn-CXXC [Cooper 2016]
Temperature optimum in Escherichia coli: 37 °C (assay at) [Cooper 2016]
Names used in Escherichia coli: RadA/Sms [Cooper 2016]

Protein in Homo sapiens: studied in [Marsh 2016]; RAD51 (Q06609) [Mason 2015]
Natural substrates and products in Homo sapiens: ATP + H2O -> ADP + phosphate [Marsh 2016, Mason 2015]; GTP + H2O -> GDP + phosphate [Marsh 2016]
Substrates and products in Homo sapiens: monomeric RAD51 is able to bind ATP, ADP, AMPPNP, GTP and GDP in an Mg2+-dependent manner. AMP is not able to bind to the protein indicating that both the beta- and gamma-phosphates are essential for this interaction. AMPPNP binds to RAD51, but with reduced affinity in comparison with ATP. This is likely to be caused by the inability of the nitrogen between the band gamma-phosphates to form a hydrogen bond with the backbone amide of Gly141 as observed in the complex with ATP. Comparisons of nucleotide-bound enzyme and enzyme mutant structure, overview. The guanine-containing nucleotides bind to the monomeric form of RadA and RAD51 with a somewhat higher affinity than the adenine-containing equivalents. Selectivity for ATP over GTP appears to be mediated by the binding of the second protomer, which forms specific interactions with ATP but not with GTP [Marsh 2016]
Metals and ions in Homo sapiens: Mg2+ (required) [Marsh 2016]
Function in Homo sapiens: comparisons of nucleotide-bound enzyme and enzyme mutant structure, overview. Nucleotide binding might have an allosteric and/or co-operative effect on the binding to FxxA sequences and plays an additional role in regulating the oligomeric structures of the recombinase [Marsh 2016]; malfunction (translocase depletion in tumor cell lines leads to the accumulation of RAD51 on chromosomes, forming complexes that are not associated with markers of DNA damage. Combined depletion of RAD54L and RAD54B and/or artificial induction of RAD51 overexpression blocks replication and promotes chromosome segregation defects. Induction of nondamage-associated RAD51 foci is associated with reduced cell growth. Replication defects and mitotic defects associated with accumulation of nondamage-associated RAD51 complexes, overview) [Mason 2015]; metabolism (RAD54 family translocases prevent accumulation of nondamage-associated RAD51 complexes in MCF-7 cells) [Mason 2015]; RAD51 fibers may be helical nucleoprotein filaments [Mason 2015]; physiological function (the strand exchange protein RAD51 functions to promote genome stability by repairing DNA double strand breaks (DSB) and damaged replication forks. RAD51 repairs damage by forming helical nucleoprotein filaments on tracts of ssDNA. Such tracts form by 5'-3' processing of DNA ends formed by DSBs, and also as a consequence of replication fork collapse or blockage. The ssDNA-specific binding protein RPA binds rapidly and with high specificity to ssDNA tracts and, with the help of mediator proteins, promotes the recruitment of RAD51. Following nucleoprotein filament formation, RAD51 carries out a search for homologous dsDNA sequences and then promotes invasion of target duplex leading to the exchange of DNA strands that forms heteroduplex DNA within an intermediate called the displacement loop (D-loop). The ssDNA strand displaced from the target duplex during heteroduplex DNA formation also binds RPA. Subsequent stages of the recombination process result in repair of damage without loss or rearrangement of DNA sequences. RAD54L and RAD54B counteract genome-destabilizing effects of direct binding of RAD51 to dsDNA in human tumor cells. Thus, in addition to having genome-stabilizing DNA repair activity, human RAD51 has genome-destabilizing activity when expressed at high levels, as is the case in many human tumors. Within the RPA-positive subpopulation, induction of RAD51 overexpression was associated with redistribution of RPA from the diffuse staining pattern to punctate foci, suggesting that they form on undamage dsDNA, with subsequent local accumulation of RPA foci as a consequence of replisome collisions with preformed RAD51 fibers) [Mason 2015]
Localisation in Homo sapiens: mitochondrion [Mason 2015]; RAD51 fibers appear to be excluded from nucleoli in overexpressing cells [Mason 2015]
Source tissue in Homo sapiens: fibrosarcoma cell [Mason 2015]; HT-1080 cell [Mason 2015]; MCF-7 cell [Mason 2015]
Variants in Homo sapiens: construction of monomeric form of RAD51 in which BRC repeat 4 from BRCA2 is covalently linked to the N-terminus of the ATPase domain of human RAD51. Fluorescence-based thermal shift and isothermal titration calorimetric analyses of nucleotide binding to recombinant mutant RAD51-BRC4, overview [Marsh 2016]
Cloning in Homo sapiens: recombinant overexpression in S33 cells, RAD51 fibers appear to be excluded from nucleoli, overexpression of RAD51 can cause accumulation of RAD51 foci at sites that do not contain ss-DNA [Mason 2015]
Names used in Homo sapiens: Rad51 [Marsh 2016, Mason 2015]; DNA repair protein RAD51 homolog 1 (UniProt) [Mason 2015]

References:
[McIlwraith 2001] McIlwraith, M.J.; Hall, D.R.; Stasiak, A.Z.; Stasiak, A.; Wigley, D.B.; West, S.C. RadA protein from Archaeoglobus fulgidus forms rings, nucleoprotein filaments and catalyses homologous recombination (2001), Nucleic Acids Res., 29, 4509-4517.
[Komori 2000a] Komori, K.; Miyata, T.; DiRuggiero, J.; Holley-Shanks, R.; Hayashi, I.; Cann, I.K.; Mayanagi, K.; Shinagawa, H.; Ishino, Y. Both RadA and RadB are involved in homologous recombination in Pyrococcus furiosus (2000), J. Biol. Chem., 275, 33782-33790.
[Komori 2000b] Komori, K.; Miyata, T.; Daiyasu, H.; Toh, H.; Shinagawa, H.; Ishino, aY. Domain analysis of an archaeal RadA protein for the strand exchange activity (2000), J. Biol. Chem., 275, 33791-33797.
[Komori 2001] Komori, K.; Ishino, Y. Replication protein A in Pyrococcus furiosus is involved in homologous DNA recombination (2001), J. Biol. Chem., 276, 25654-25660.
[Han 2014] Han, W.; Shen, Y.; She, Q. Nanobiomotors of archaeal DNA repair machineries: current research status and application potential (2014), Cell Biosci., 4, 32.
[Liu 2019] Liu, J.; Ekanayake, O.; Santoleri, D.; Walker, K.; Rozovsky, S. Efficient generation of hydrazides in proteins by RadA split intein (2019), ChemBioChem, 20, 1-8 .
[Cooper 2016] Cooper, D.; Lovett, S. Recombinational branch migration by the RadA/Sms paralog of RecA in Escherichia coli (2016), eLife, 5, e10807 .
[Marsh 2016] Marsh, M.E.; Scott, D.E.; Ehebauer, M.T.; Abell, C.; Blundell, T.L.; Hyvoenen, M. ATP half-sites in RadA and RAD51 recombinases bind nucleotides (2016), FEBS open bio, 6, 372-385 .
[Mason 2015] Mason, J.M.; Dusad, K.; Wright, W.D.; Grubb, J.; Budke, B.; Heyer, W.D.; Connell, P.P.; Weichselbaum, R.R.; Bishop, D.K. RAD54 family translocases counter genotoxic effects of RAD51 in human tumor cells (2015), Nucleic Acids Res., 43, 3180-3196 .